CTP biosynthesis via salvage pathway in Bacillus cereus (strain ATCC 14579 / DSM 31 / CCUG 7414 / JCM 2152 / NBRC 15305 / NCIMB 9373 / NCTC 2599 / NRRL B-3711)

Class: Pyrimidine metabolism

Sub-pathway: CTP from cytidine
Step 1 of 3: Uridine kinase, gene udk (BC_4375), UniProt Q817Z5, EC 2.7.1.48
  uridine + ATP = UMP + ADP + H(+) [RHEA:16825]
  cytidine + ATP = CMP + ADP + H(+) [RHEA:24674]
  Location: Cytoplasm
  Evidence for the pathway: by sequence model
